Canonical Wnt signaling pathway
Wnt Signaling in Stem Cell Maintenance and Differentiation in the Drosophila Germarium. Indrayani Waghmare, et al. Genes (Basel). 2018 Mar;9(3):127. PMC5867848, F2

The canonical Wnt signaling pathway in Drosophila. In the absence of Wnt signaling (left), the destruction complex phosphorylates the transcriptional regulator Arm, targeting it for subsequent destruction by the proteasome. The destruction complex is a multiprotein complex that includes APC, Axn, and Sgg. In the presence of Wnt ligand (right), Wnt binds to Fz and Arr, triggering translocation of the destruction complex to the inner plasma membrane via Dsh and its subsequent inactivation. Without phosphorylation, the concentration of Arm rises and enters the nucleus where it binds to nuclear transcription factor Pan to regulate Wnt target genes.

Possible Drosophila melanogaster genes, matched automatically to the figure's text: arr, Off, On, fz, dsh, sgg, Apc, arm, pan
